A drug

## Properties
  Formula: C16H21NO6
  Exact mass: 323.1369
  Mol weight: 323.34

## Efficacy
  Antineoplastic, Histone deacetylase inhibitor

## Pathways of the targets
  Cell cycle (hsa04110)
  Notch signaling pathway (hsa04330)
  Pathways in cancer (hsa05200)

## Class
  Antineoplastic
  DG03133  Histone deacetylase inhibitor

The drug described above: Remetinostat (USAN/INN)
KEGG drug D10977

## Classification
  Drug groups > Antineoplastic > DG03133  Histone deacetylase inhibitor
  Target-based classification of drugs > Enzymes > Hydrolases (EC3) > Histone deacetylase > HDAC

## Comment
  Treatment of early-stage cutaneous T-cell lymphoma

## Cross-references
  CAS: 946150-57-8
  PubChem: 342581821
